# Cav1, caveolin 1, caveolae protein (Rattus norvegicus)

Lipid-related gene in the LIPID MAPS Proteome Database (LMP012507). Gene ID 25404. UniProt Q3MHT6, B1WBN8.

Synonyms: Cav;
Alternate names: caveolin-1; caveolin caveolae protein 22 kDa;
Map Location: 4q21
Summary: structural protein of lipid raft domains in the membrane called caveolae; functions as a cholesterol-binding/shuttling protein [RGD, Feb 2006]
Function: May act as a scaffolding protein within caveolar membranes. Interacts directly with G-protein alpha subunits and can functionally regulate their activity
Similarity: Belongs to the caveolin family
Subcellular Location: Golgi apparatus membrane ; Peripheral membrane protein . Cell membrane ; Peripheral membrane protein . Membrane, caveola ; Peripheral membrane protein .
KEGG pathways: Bacterial invasion of epithelial cells; Endocytosis; Focal adhesion; Proteoglycans in cancer; Viral myocarditis
Reactome pathways: Basigin interactions; Cell surface interactions at the vascular wall; Disease; Hemostasis; Hormone-sensitive lipase (HSL)-mediated triacylglycerol hydrolysis; Lipid digestion, mobilization, and transport; Metabolism; Metabolism of lipids and lipoproteins; Metabolism of nitric oxide; NOSTRIN mediated eNOS trafficking; RNF mutants show enhanced WNT signaling and proliferation; Signal Transduction; Signaling by VEGF; Signaling by WNT in cancer; Signaling by Wnt; TCF dependent signaling in response to WNT; VEGFA-VEGFR2 Pathway; VEGFR2 mediated vascular permeability; XAV939 inhibits tankyrase, stabilizing AXIN; disassembly of the destruction complex and recruitment of AXIN to the membrane; eNOS activation; eNOS activation and regulation; misspliced LRP5 mutants have enhanced beta-catenin-dependent signaling
GO function: peptidase activator activity (IEA); structural molecule activity (IEA)
GO process: MAPK cascade (IEA); T cell costimulation (IEA); angiogenesis (IEA); apoptotic signaling pathway (IEA); calcium ion transport (IEA); caveola assembly (IEA); caveolin-mediated endocytosis (IEA); cellular response to hyperoxia (IEA); cellular response to starvation (IEA); cholesterol homeostasis (IEA); cytosolic calcium ion homeostasis (IEA); inactivation of MAPK activity (IEA); lactation (IEA); lipid storage (IEA); mammary gland involution (IEA); membrane depolarization (IEA); negative regulation of BMP signaling pathway (IEA); negative regulation of anoikis (IEA); negative regulation of canonical Wnt signaling pathway (IEA); negative regulation of cytokine-mediated signaling pathway (IEA); negative regulation of endothelial cell proliferation (IEA); negative regulation of epithelial cell differentiation (IEA); negative regulation of nitric oxide biosynthetic process (IEA); negative regulation of nitric-oxide synthase activity (IEA); negative regulation of peptidyl-serine phosphorylation (IEA); negative regulation of pinocytosis (IEA); negative regulation of protein binding (IEA); negative regulation of protein ubiquitination (IEA); negative regulation of transcription from RNA polymerase II promoter (IEA); negative regulation of tyrosine phosphorylation of Stat5 protein (IEA); nitric oxide homeostasis (IEA); positive regulation of calcium ion transport into cytosol (IEA); positive regulation of canonical Wnt signaling pathway (IEA); positive regulation of extrinsic apoptotic signaling pathway (IEA); positive regulation of intrinsic apoptotic signaling pathway (IEA); positive regulation of metalloenzyme activity (IEA); positive regulation of peptidyl-serine phosphorylation (IEA); positive regulation of vasoconstriction (IEA); protein homooligomerization (IEA); protein localization (IEA); receptor internalization involved in canonical Wnt signaling pathway (IEA); regulation of blood coagulation (IEA); regulation of fatty acid metabolic process (IEA); regulation of smooth muscle contraction (IEA); regulation of the force of heart contraction by chemical signal (IEA); response to calcium ion (IEA); response to estrogen (IEA); response to hypoxia (IEA); response to ischemia (IEA); response to progesterone (IEA); skeletal muscle tissue development (IEA); triglyceride metabolic process (IEA); vasculogenesis (IEA); vasoconstriction (IEA); vesicle organization (IEA)
GO component: Golgi membrane (IEA); acrosomal membrane (IEA); apical plasma membrane (IEA); basolateral plasma membrane (IEA); caveola (IEA); cell cortex (IEA); cilium (IEA); endoplasmic reticulum (IEA); endosome (IEA); integral component of plasma membrane (IEA); perinuclear region of cytoplasm (IEA); protein complex (IEA)
Domains: Caveolin; Caveolin, conserved site; Caveolin_1